Reaction: 2-oxoglutarate (MNXM1368744) + Protein lysine (MNXM729229) + O2 (MNXM735438) = CO2 (MNXM13) + succinate (MNXM25) + [Protein]-(3S)-3-hydroxy-L-lysine (MNXM743704)
Mass and charge balanced.
Compounds:
- 2-oxoglutarate (MNXM1368744; chebi:16810), C5H4O5, charge -2, SMILES O=C([O-])CCC(=O)C(=O)[O-]
- Protein lysine (MNXM729229; keggC:C02188), C7H13N3O2*2, charge 0, SMILES [*]NC(=O)[C@H](CCCCN)NC([*])=O
- O2 (MNXM735438; chebi:15379), O2, charge 0, SMILES O=O
- CO2 (MNXM13; chebi:16526), CO2, charge 0, SMILES O=C=O
- succinate (MNXM25; chebi:30031), C4H4O4, charge -2, SMILES O=C([O-])CCC(=O)[O-]
- [Protein]-(3S)-3-hydroxy-L-lysine (MNXM743704; keggC:C22076), C7H13N3O3*2, charge 0, SMILES [*]NC(=O)[C@@H](NC([*])=O)[C@@H](O)CCCN

The same reaction in each source database:
- KEGG: Protein lysine + 2-Oxoglutarate + Oxygen <=> [Protein]-(3S)-3-hydroxy-L-lysine + Succinate + CO2

Names: [protein]-L-lysine,2-oxoglutarate:oxygen oxidoreductase (3S-hydroxylating); peptidyl-lysine (3S)-dioxygenase
EC numbers: 1.14.11.63 (peptidyl-lysine (3S)-dioxygenase)
Source identifiers: KEGG R12315
MetaNetX MNXR163771
